Organism: Mus musculus
Source: TRRUST v2
Content: regulatory links found by sentence-based text mining and checked by hand

Activated targets (2):
- Cck (cholecystokinin): PMID 1683561
- Myog (myogenin): PMID 19008232

Repressed targets (1):
- Srebf1 (sterol regulatory element binding transcription factor 1): PMID 20029376

Transcription factor: Ski (ski proto-oncogene)
